Pathway: ubiquinone biosynthesis
Organism: Geotalea uraniireducens (strain Rf4) (Geobacter uraniireducens)

Class: Cofactor biosynthesis

Member: Ubiquinone/menaquinone biosynthesis C-methyltransferase UbiE, gene ubiE (Gura_1366), UniProt A5GA37, EC 2.1.1.163, 2.1.1.201
  a 2-demethylmenaquinol + S-adenosyl-L-methionine = a menaquinol + S-adenosyl-L-homocysteine + H(+) [RHEA:42640]
  a 2-methoxy-6-(all-trans-polyprenyl)benzene-1,4-diol + S-adenosyl-L-methionine = a 5-methoxy-2-methyl-3-(all-trans-polyprenyl)benzene-1,4-diol + S-adenosyl-L-homocysteine + H(+) [RHEA:28286]
  Function: Methyltransferase required for the conversion of demethylmenaquinol (DMKH2) to menaquinol (MKH2) and the conversion of 2-polyprenyl-6-methoxy-1,4-benzoquinol (DDMQH2) to 2-polyprenyl-3-methyl-6-methoxy-1,4-benzoquinol (DMQH2).
  Evidence for the pathway: by sequence model
